Compound: (+)-2-epi-Prezizaene
KEGG compound C22908

## Properties
Formula: C15H24
Exact mass: 204.1878
Mol weight: 204.35

## Reactions
2-cis,6-trans-Farnesyl diphosphate <=> (+)-2-epi-Prezizaene + Diphosphate (R13310, EC 4.2.3.226)

## Cross-references
PubChem: 497620259
